Pathway figure: Non-Canonical Host Intracellular Niche Links to New Antimicrobial Resistance Mechanism
Paper: Non-Canonical Host Intracellular Niche Links to New Antimicrobial Resistance Mechanism. Michaela Kember, et al. Pathogens. 2022 Feb;11(2):220. PMC8876822, F3
Possible Homo sapiens genes, matched automatically to the figure's text: EGFR, VWF, ADAM10

Caption: Alternative staphylococcal mechanisms for cellular entry. Staphylococcal protein A (SpA) directly interacts with host tumor necrosis factor α receptor 1 (TNF1a) [], host receptor gC1qR/p33 on endothelial cells [], and host vWF in the extracellular matrix of human umbilical vein endothelial cells (1) []. SpA has been shown to activate TNF1a and EGF receptor (EGFR) signaling cascades that will re-configure the cytoskeleton for staphylococcal internalization [,]. Staphylococcal protein EAP may also enhance attachment of SpA to the endothelium by upregulating host receptor gC1qR/p33 on endothelial cells via TNFα release in the bloodstream (2) []. S. aureus (SA) has been additionally shown to stimulate its own uptake by upregulating β1 integrin expression in the host cell through the secretion of α-hemolysin (HLA) (3) [,]. S. aureus HLA will disrupt cell-matrix adhesion by activating FAK signaling via interaction with transmembrane protein ADAM10 with the consequent acceleration of focal contact turnover to overcome the defensive barrier function of the airway epithelium (4) []. This FAK will also cause plasma membrane depolarization and activates p38 MAP kinase []. The β1 integrin is additionally involved in transient activation of the phosphatidylinositol 3-kinase/Akt signaling pathway, which might play a crucial role in β1 integrin-mediated internalization of S. aureus [].
